Subunit: IL12RB1
Organism: Homo sapiens

Complexes listed under this subunit:
IL12RB1 x2 [PDB; PDB:8c7m]
IL12A x4, IL12B x4, IL12RB1 x4, IL12RB2 x4 [PDB; PDB:8yi7, PDB:8xrp]
IL12A-IL12B-IL12RB1 complex: IL12A, IL12B, IL12RB1 [CORUM, Compleat; PMID 9498755]
IL12B-IL12RB1-IL12RB2 complex: IL12B, IL12RB1, IL12RB2 [CORUM, Compleat; PMID 7527811]
IL23_receptor: IL12RB1, IL23R [CellChatDB, CellPhoneDB, Cellinker, Compleat, Guide2Pharma, ICELLNET, KEGG-MEDICUS; PMID 12023369]
IL12RB1-IL12RB2 complex: IL12RB1, IL12RB2 [CORUM, CellChatDB, CellPhoneDB, Cellinker, Compleat, Guide2Pharma, ICELLNET, KEGG-MEDICUS; PMID 9143707, 8943050]
Interleukin-23 receptor-ligand complex: IL12B, IL12RB1, IL23R, IL23A [ComplexPortal, PDB; PMID 7722452, 7638186, 19088061, 11114383, 16482511, 14755292, 25516297, 12023369; PDB:3DUH, PDB:8OE4, PDB:3D87, PDB:3QWR, PDB:5MJ4, PDB:6wdq]